compound 1a [PMID: 24900749]
Type: synthetic organic

Targets:
- casein kinase 2, alpha 1 polypeptide subunit [CSNK2A1] (inhibitor, inhibition; pIC50 8.0; human; PMID 24900749)
- dual specificity tyrosine phosphorylation regulated kinase 3 [DYRK3] (inhibitor, inhibition; pIC50 7.2; human; PMID 24900749)
- homeodomain interacting protein kinase 2 [HIPK2] (inhibitor, inhibition; pIC50 7.4; human; PMID 24900749)
- Pim-3 proto-oncogene, serine/threonine kinase [PIM3] (inhibitor, inhibition; pIC50 6.8; human; PMID 24900749)